ADRA2C (Homo sapiens): relations recorded in Comparative Toxicogenomics Database
This database curates links between chemicals and genes. Its gene-to-gene pairs are inferred by rule, often only because both genes are linked to the same chemical, so the cited papers may not show a direct effect.

ADRA2C changes the state of ALG2 [PMID 18997320, 20030735]; ALOX5 [PMID 7577949, 20030735]; ALPP [PMID 16815919, 20030735]; ANXA5 [PMID 11578147, 16076491, 20030735]; AOC1 [PMID 12072962, 20030735]; BID [PMID 19284563, 20030735]; CACNA1C [PMID 17680988]; CALM1 [PMID 15381065, 15628869, 20030735]; CAPN1 [PMID 20030735, 31398423]; CASR [PMID 20030735]; CDK5R1 [PMID 18242949, 20030735]; CP [PMID 17242517, 20030735]; CREB1 [PMID 17680988]; F8 [PMID 11513607, 20030735]; GABBR1 [PMID 15627515, 20030735]; GABBR2 [PMID 15627515, 20030735]; GAST [PMID 9277405, 20030735]; IL1B [PMID 20030735, 21320518]; IL2 [PMID 20030735, 21320518]; ITGB1BP2 [PMID 20030735, 23184943]; ITIH1 [PMID 16768462, 20030735]; ITIH2 [PMID 16768462, 20030735]; MAPK1 [PMID 17680988]; MAPK3 [PMID 17680988]; MARCO [PMID 18836211, 20030735].
ADRA2C changes the state of MGP [PMID 18369157, 20030735]; MMP2 [PMID 20030735, 22314268]; MMP9 [PMID 20030735, 22314268]; OCLN [PMID 11054866, 20030735]; PCDH19 [PMID 18469813, 20030735]; PRL [PMID 6197504, 20030735]; PRLR [PMID 6197504, 20030735]; PTK2 [PMID 10640419, 11054866, 20030735, 29803841]; RYR1 [PMID 15381065, 15628869, 20030735]; S100A13 [PMID 16766622, 20030735]; S100A2 [PMID 17239974, 20030735]; S100A8 [PMID 17050004, 20030735]; S100A9 [PMID 17050004, 20030735]; SOD1 [PMID 20030735]; SUGT1 [PMID 20030735, 23184943]; TJP1 [PMID 11054866, 20030735]; TNFAIP6 [PMID 16768462, 20030735]; TNNC1 [PMID 18212018, 20030735]; UMOD [PMID 20030735, 35263610]; WNT5A [PMID 20030735, 24658506].
ADRA2C controls expression of CCND1 [PMID 17680988].
ADRA2C controls production of Ca ++ [PMID 20030735].
ADRA2C has its expression controlled by AKAP13 [PMID 24701590]; INS [PMID 28628672].
ADRA2C has its state changed by CALY [PMID 20030735, 30753204]; CHRNA7 [PMID 17498763, 20030735]; NPPB [PMID 16333235, 20030735, 20339970]; SLC22A3 [PMID 20030735, 20858707]; SLC29A4 [PMID 20030735, 20858707]; VDR [PMID 20030735, 27450565].
ADRA2C is affected by (R)-adrenaline [PMID 20030735]; (R)-noradrenaline [PMID 20030735]; 17beta-estradiol [PMID 23019147]; 2-methoxyidazoxan; 2-phenylethylamine; 3-isobutyl-1-methyl-7H-xanthine [PMID 28628672]; 4,4'-sulfonyldiphenol [PMID 28628672]; Bardoxolone methyl [PMID 28790194]; Clonidine; N(alpha)-methyl-L-tryptophan [PMID 31054353]; N,N-diethyl-m-toluamide [PMID 27091632]; S-(1,2-dichlorovinyl)-L-cysteine [PMID 35811015]; Selenium [PMID 19244175]; Vitamin E [PMID 19244175]; Xylometazoline [PMID 20030735]; all-trans-retinoic acid [PMID 23724009, 23830798]; benzo[a]pyrene [PMID 21632981, 22316170, 26238291, 27901495]; colforsin daropate hydrochloride [PMID 24701590]; copper(II) sulfate [PMID 19549813]; dexamethasone [PMID 25047013, 28628672, 34464682]; fipronil [PMID 27091632, 32977147]; genistein [PMID 23019147]; indometacin [PMID 28628672]; lipopolysaccharide [PMID 35811015]; oxymetazoline [PMID 20030735].
ADRA2C is affected by phenylpropanolamine; progesterone [PMID 20864642]; quercitrin [PMID 25193878]; rotenone [PMID 32178731]; sulindac sulfide [PMID 12734198]; sunitinib [PMID 31533062]; synephrine; urethane [PMID 28818685]; valproic acid [PMID 29154799]; vorinostat [PMID 27188386].